endothelin-converting enzyme
KEGG ortholog K01415
Symbol: ECE
EC: 3.4.24.71

Diseases:
  Hirschsprung disease (H00910)
  High blood pressure (H01633)

Functional classification:
  KEGG Orthology (KO) > Brite Hierarchies > Protein families: metabolism > Peptidases and inhibitors
  KEGG Orthology (KO) > Brite Hierarchies > Protein families: signaling and cellular processes > Exosome
  Enzymes > 3. Hydrolases > 3.4  Acting on peptide bonds (peptidases) > 3.4.24  Metalloendopeptidases > 3.4.24.71  endothelin-converting enzyme 1
  Peptidases and inhibitors > Metallo peptidases > Family M13: neprilysin family
  Exosome > Exosomal proteins > Exosomal proteins of other body fluids (saliva and urine)

Genes in model organisms:
  Homo sapiens (human): EEF1AKMT4-ECE2, ECE1, ECE2
  Mus musculus (house mouse): Ece2, Eef1ece2, Ece1
  Rattus norvegicus (rat): Ece2, Ece1
  Danio rerio (zebrafish): ece1, ece2b

References:
  Schweizer A et al. Human endothelin-converting enzyme (ECE-1): three isoforms with distinct subcellular localizations. Biochem J 328 ( Pt 3):871-7 (1997) PMID:9396733
  Mzhavia N et al. Characterization of endothelin-converting enzyme-2. Implication for a role in the nonclassical processing of regulatory peptides. J Biol Chem 278:14704-11 (2003) doi:10.1074/jbc.M211242200
